EC 1.5.1.54: methylenetetrahydrofolate reductase (NADH) (BRENDA)
Reaction: 5-methyltetrahydrofolate + NAD+ = 5,10-methylenetetrahydrofolate + NADH + H+
Class: Oxidoreductases > Acting on the CH-NH group of donors > With NAD+ or NADP+ as acceptor
Synonyms: 5,10-CH2-H4folate reductase, 5,10-methylenetetrahydrofolate reductase, 5,10-methylenetetrahydrofolate reductase (FADH2), 5,10-methylenetetrahydrofolic acid reductase, 5,10-methylenetetrahydropteroylglutamate reductase, 5-methyltetrahydrofolate:(acceptor) oxidoreductase, metF, methylenetetrahydrofolate (reduced riboflavin adenine dinucleotide) reductase, methylenetetrahydrofolate reductase, methylenetetrahydrofolic acid reductase, MSMEG_6596, MSMEG_6649, MTHFR1, MTHFR2, N5,10-methylenetetrahydrofolate reductase, N5,N10-methylenetetrahydrofolate reductase
BRENDA pathways: tetrahydrofolate metabolism
KEGG pathways: Microbial metabolism in diverse environments; One carbon pool by folate
MetaCyc pathways: folate transformations I; folate transformations II (plants); folate transformations III (E. coli); menaquinol-4 biosynthesis II; reductive acetyl coenzyme A pathway I (homoacetogenic bacteria)

Protein:
- Blautia producta, Blautia producta Marburg [Wohlfarth 1990]
- A0A0B8QP67; Lactococcus lactis subsp. lactis [Lu 2021]
- metF (H6LBX9) (cf. EC 1.5.1.20); Acetobacterium woodii, Acetobacterium woodii DSM 1030 [Bertsch 2015]
- metF (P0AEZ1) (cf. EC 1.5.1.20); Escherichia coli [Zuo 2018, Grabowski 2015, Trimmer 2001a, Trimmer 2001b, Trimmer 2005, Lee 2009, Sheppard 1999, Guenther 1999]
- MSMEG_6596 (A0R6M0), MSMEG_6649 (A0R6S0) (MSMEG_6596 (A0R6M0): isoform MTHFR1; MSMEG_6649 (A0R6S0): isoform MTHFR2); Mycolicibacterium smegmatis, Mycolicibacterium smegmatis ATCC 700084 [Sah 2020]
- MTHFR1 (Q9SE60) (cf. EC 1.5.1.20); Arabidopsis thaliana [Roje 2002]
- MTHFR2 (O80585), MTHFR1 (Q9SE60) (MTHFR2 (O80585): isoform MTHFR2, cf. EC 1.5.1.20; MTHFR1 (Q9SE60): isoform MTHFR1, cf. EC 1.5.1.20); Arabidopsis thaliana [Roje 1999]
- Q9SE94 (cf. EC 1.5.1.20); Zea mays [Roje 1999]

Natural substrates and products:
- 5,10-methylenetetrahydrofolate + NADH + H+ -> 5-methyltetrahydrofolate + NAD+; Blautia producta, Blautia producta Marburg [Wohlfarth 1990]

Substrates and products:
- no substrate: ferredoxin; Acetobacterium woodii, Acetobacterium woodii DSM 1030 [Bertsch 2015]
- the enzyme catalyzes the methylenetetrahydrofolate reduction with methylene blue as an artificial electron donor. The oxidation of methyltetrahydrofolate is mediated with methylene blue as the electron acceptor. Neither NAD+ nor viologen dyes can replace methylene blue in this reaction; Blautia producta, Blautia producta Marburg [Wohlfarth 1990]
- 5,10-methylenetetrahydrofolate + menadiol <=> 5-methyltetrahydrofolate + menadione; Escherichia coli, Zea mays, Arabidopsis thaliana [Sheppard 1999, Roje 1999]
- 5,10-methylenetetrahydrofolate + NADH + H+ -> 5-methyltetrahydrofolate + NAD+; Escherichia coli, Mycolicibacterium smegmatis, Mycolicibacterium smegmatis ATCC 700084, Zea mays, Arabidopsis thaliana [Zuo 2018, Grabowski 2015, Trimmer 2001a, Trimmer 2001b, Sheppard 1999, Sah 2020, Roje 1999, Roje 2002, Guenther 1999]
- 5,10-methylenetetrahydrofolate + NADH + H+ => 5-methyltetrahydrofolate + NAD+; Acetobacterium woodii, Acetobacterium woodii DSM 1030 [Bertsch 2015]
- 5,10-methylenetetrahydrofolate + NADPH + H+ -> 5-methyltetrahydrofolate + NADP+; Arabidopsis thaliana [Roje 2002]
- 5,10-methylenetetrahydrofolate + reduced methylene blue <=> 5-methyltetrahydrofolate + methylene blue; Blautia producta, Blautia producta Marburg [Wohlfarth 1990]
- 5-methyltetrahydrofolate + menadione -> 5,10-methylenetetrahydrofolate + menadiol; Escherichia coli [Trimmer 2001b]
- 5-methyltetrahydrofolate + menadione <=> 5,10-methylenetetrahydrofolate + menadiol; Escherichia coli, Zea mays, Arabidopsis thaliana [Sheppard 1999, Roje 1999]
- 5-methyltetrahydrofolate + methylene blue <=> 5,10-methylenetetrahydrofolate + reduced methylene blue; Blautia producta, Blautia producta Marburg [Wohlfarth 1990]
- NAD+ + menadiol <=> NADH + H+ + menadione (reaction of EC 1.6.5.2); Escherichia coli [Trimmer 2001a]
- NADH + H+ + ferricyanide <=> NAD+ + ferrocyanide; Acetobacterium woodii, Acetobacterium woodii DSM 1030 [Bertsch 2015]
- NADH + H+ + menadione -> NAD+ + menadiol; Escherichia coli [Trimmer 2001b]
- NADH + H+ + menadione <=> NAD+ + menadiol (reaction of EC 1.6.5.2); Escherichia coli [Trimmer 2001a]
- NADH + H+ + methylviologen <=> NAD+ + reduced methylviologen; Acetobacterium woodii, Acetobacterium woodii DSM 1030 [Bertsch 2015]

Cofactors:
- no cofactor: NADPH; Escherichia coli, Mycolicibacterium smegmatis [Sheppard 1999, Sah 2020]
- no cosubstrates: NADPH, FAD(H2); Blautia producta [Wohlfarth 1990]
- [4Fe-4S]-center (complex contains 23.5 Fe and 24.5 S, corresponding to predicted six [4Fe4S] clusters in MetV and RnfC2); Acetobacterium woodii [Bertsch 2015]
- FAD (1 FAD per subunit); Escherichia coli [Sheppard 1999]
- FAD (4 FAD/mol octamer); Blautia producta [Wohlfarth 1990]
- FAD (midpoint potential of the enzyme-bound flavin is -237 mV); Escherichia coli [Trimmer 2001a]
- FMN (complex contains 2 flavin mononucleotides); Acetobacterium woodii [Bertsch 2015]
- NADH; Blautia producta, Escherichia coli, Mycolicibacterium smegmatis [Wohlfarth 1990, Sheppard 1999, Sah 2020]
- NADH (enzyme strongly prefers NADH over NADPH); Zea mays, Arabidopsis thaliana [Roje 1999]

Metals and ions:
- Fe (complex contains 23.5 Fe and 24.5 S, corresponding to predicted six [4Fe4S] clusters in MetV and RnfC2); Acetobacterium woodii [Bertsch 2015]

Activators (+):
- the NADH:methylenetetrahydrofolate reductase activity is not stimulated by ferredoxin; Acetobacterium woodii [Bertsch 2015]
- S-adenosyl-L-methionine (stimulation by 10-20%); Arabidopsis thaliana [Roje 1999]
- S-adenosyl-L-methionine (stimulation by 50-70%); Arabidopsis thaliana [Roje 1999]

Inhibitors (-):
- not inhibitory: S-Methyl-L-methionine; not inhibitory: S-Methyl-L-methionine; Arabidopsis thaliana [Roje 1999]
- not inhibitory: S-adenosyl-L-methionine and S-Methyl-L-methionine; Zea mays [Roje 1999]
- 5,10-methylenetetrahydrofolate (substrate inhibition); Escherichia coli [Zuo 2018, Sheppard 1999]
- genistein (0.5 mM, almost complete inhibition. The inhibition is increased when genistein is preincubated with the enzyme and NADH); Escherichia coli [Grabowski 2015]
- NADH; Escherichia coli [Trimmer 2001b]
- NADH (substrate inhibition); Escherichia coli [Sheppard 1999]

Ki:
- 0.0071 mM for 5,10-methylenetetrahydrofolate (pH 7.2, 15°C); Escherichia coli [Sheppard 1999]
- 0.009 mM for NADH (pH 7.2, 15°C); Escherichia coli [Sheppard 1999]
- 0.012 mM for NADH (wild-type, cosubstrate menadione, pH 7.2, 25°C); Escherichia coli [Trimmer 2001b]
- 0.04 mM for NADH (mutant D120N, cosubstrate menadione, pH 7.2, 25°C); Escherichia coli [Trimmer 2001b]
- 0.061 mM for 5,10-methylenetetrahydrofolate (wild-type, pH 7.2, 4°C); Escherichia coli [Zuo 2018]
- 0.094 mM for 5,10-methylenetetrahydrofolate (mutant Q183E, pH 7.2, 4°C); Escherichia coli [Zuo 2018]

KM:
- 0.0004 mM for 5,10-methylenetetrahydrofolate (wild-type, pH 7.2, 4°C); Escherichia coli [Zuo 2018]
- 0.0005 mM for 5,10-methylenetetrahydrofolate (wild-type, cosubstrate NADH, pH 7.2, 25°C); Escherichia coli [Trimmer 2001b]
- 0.0008 mM for 5,10-methylenetetrahydrofolate (pH 7.2, 15°C); Escherichia coli [Sheppard 1999]
- 0.0035 mM for NADH (wild-type, pH 7.2, 4°C); Escherichia coli [Zuo 2018]
- 0.0039 mM for 5,10-methylenetetrahydrofolate (mutant A177V, pH 7.2, 15°C); Escherichia coli [Guenther 1999]
- 0.0039 mM for 5,10-methylenetetrahydrofolate (wild-type, pH 7.2, 15°C); Escherichia coli [Guenther 1999]
- 0.005 mM for NADH (mutant D120N, pH 7.2, 25°C); Escherichia coli [Trimmer 2001b]
- 0.0066 mM for NADH (mutant Q183E, pH 7.2, 4°C); Escherichia coli [Zuo 2018]
- 0.01 mM for NADH (mutant Q183A, pH 7.2, 4°C); Escherichia coli [Zuo 2018]
- 0.01 mM for NADH (pH 5.5, 37°C); Blautia producta [Wohlfarth 1990]
- 0.013 mM for NADH (pH 7.2, 15°C); Escherichia coli [Sheppard 1999]
- 0.017 mM for NADH (mutant A177V, pH 7.2, 15°C); Escherichia coli [Guenther 1999]
- 0.017 mM for NADH (mutant D120N, cosubstrate menadione, pH 7.2, 25°C); Escherichia coli [Trimmer 2001b]
- 0.017 mM for NADH (wild-type, pH 7.2, 15°C); Escherichia coli [Guenther 1999]
- 0.02 mM for NADH (wild-type, pH 7.2, 25°C); Escherichia coli [Trimmer 2001b]
- 0.027 mM for 5,10-methylenetetrahydrofolate (mutant D120N, cosubstrate NADH, pH 7.2, 25°C); Escherichia coli [Trimmer 2001b]
- 0.0325 mM for NADH (pH 7.2, 23°C); Mycolicibacterium smegmatis [Sah 2020]
- 0.0632 mM for 5,10-methylenetetrahydrofolate (pH 7.2, 23°C); Mycolicibacterium smegmatis [Sah 2020]
- 0.066 mM for NADH (wild-type, cosubstrate menadione, pH 7.2, 25°C); Escherichia coli [Trimmer 2001b]
- 0.075 mM for 5-methyltetrahydrofolate (pH 7.2, 15°C); Escherichia coli [Sheppard 1999]
- 0.08 mM for NADH (mutant E28Q, cosubstrate menadione, pH 7.2, 25°C); Escherichia coli [Trimmer 2001b]
- 0.085 mM for 5-methyltetrahydrofolate (wild-type, cosubstrate menadione, pH 7.2, 25°C); Escherichia coli [Trimmer 2001b]
- 0.104 mM for 5,10-methylenetetrahydrofolate (mutant Q183A, pH 7.2, 4°C); Escherichia coli [Zuo 2018]
- 0.106 mM for 5,10-methylenetetrahydrofolate (Chimera-1, cosubstrate NADPH, pH 7.2, temperature not specified in the publication); Arabidopsis thaliana [Roje 2002]
- 0.106 mM for 5-methyltetrahydrofolate (mutant D120N, cosubstrate menadione, pH 7.2, 25°C); Escherichia coli [Trimmer 2001b]
- 0.108 mM for 5,10-methylenetetrahydrofolate (mutant Q183E, pH 7.2, 4°C); Escherichia coli [Zuo 2018]
- 0.108 mM for NADH (pH 7.2, 23°C); Mycolicibacterium smegmatis [Sah 2020]
- 0.145 mM for 5,10-methylenetetrahydrofolate (pH 7.2, 23°C); Mycolicibacterium smegmatis [Sah 2020]
- 0.152 mM for 5,10-methylenetetrahydrofolate (Chimera-1, cosubstrate NADH, pH 7.2, temperature not specified in the publication); Arabidopsis thaliana [Roje 2002]
- 0.175 mM for NADH (pH 7.2, 37°C); Escherichia coli [Grabowski 2015]
- 0.24 mM for NADH (presence of 0.05 mM genistein, pH 7.2, 37°C); Escherichia coli [Grabowski 2015]
- 0.25 mM for NADH (presence of 0.1 mM genistein, pH 7.2, 37°C); Escherichia coli [Grabowski 2015]
- 0.287 mM for 5,10-methylenetetrahydrofolate (wild-type, cosubstrate NADH, pH 7.2, temperature not specified in the publication); Arabidopsis thaliana [Roje 2002]
- 0.873 mM for NADH (wild-type, pH 7.2, temperature not specified in the publication); Arabidopsis thaliana [Roje 2002]

kcat:
- 0.0002 s-1 for menadione (mutant E28Q, pH 7.2, 25°C); Escherichia coli [Trimmer 2001b]
- 0.0002 s-1 for NADH (mutant E28Q, pH 7.2, 25°C); Escherichia coli [Trimmer 2001b]
- 0.0104 s-1 for NADH (wild-type, pH 7.2, 25°C); Escherichia coli [Trimmer 2001b]
- 0.057 s-1 for NADH (mutant D120N, pH 7.2, 25°C); Escherichia coli [Trimmer 2001b]
- 0.087 s-1 for menadione (mutant D120N, pH 7.2, 25°C); Escherichia coli [Trimmer 2001b]
- 0.2 s-1 for NADH (mutant E28Q, cosubstrate menadione, pH 7.2, 25°C); Escherichia coli [Trimmer 2001b]
- 0.29 s-1 for NADH (mutant Q183A, pH 7.2, 4°C); Escherichia coli [Zuo 2018]
- 0.69 s-1 for 5,10-methylenetetrahydrofolate (pH 7.2, 23°C); Mycolicibacterium smegmatis [Sah 2020]
- 1.32 s-1 for NADH (pH 7.2, 23°C); Mycolicibacterium smegmatis [Sah 2020]
- 2.2 s-1 for NADH (wild-type, pH 7.2, 4°C); Escherichia coli [Zuo 2018]
- 2.7 s-1 for NADH (mutant Q183E, pH 7.2, 4°C); Escherichia coli [Zuo 2018]
- 23.5 s-1 for NADH (wild-type, pH 7.2, 15°C); Escherichia coli [Guenther 1999]
- 26.67 s-1 for NADH (mutant A177V, pH 7.2, 15°C); Escherichia coli [Guenther 1999]
- 3.2 s-1 for menadione (wild-type, pH 7.2, 25°C); Escherichia coli [Trimmer 2001b]
- 30 s-1 for NADH (pH 7.2, 15°C); Escherichia coli [Sheppard 1999]
- 4.06 s-1 for 5,10-methylenetetrahydrofolate (pH 7.2, 23°C); Mycolicibacterium smegmatis [Sah 2020]
- 54 s-1 for NADH (mutant D120N, cosubstrate menadione, pH 7.2, 25°C); Escherichia coli [Trimmer 2001b]
- 55 s-1 for NADH (wild-type, cosubstrate menadione, pH 7.2, 25°C); Escherichia coli [Trimmer 2001b]
- 6.1 s-1 for NADH (pH 7.2, 23°C); Mycolicibacterium smegmatis [Sah 2020]

kcat/KM:
- 12.2 mM-1 s-1 for NADH (pH 7.2, 23°C); Mycolicibacterium smegmatis [Sah 2020]
- 187 mM-1 s-1 for NADH (pH 7.2, 23°C); Mycolicibacterium smegmatis [Sah 2020]
- 4.7 mM-1 s-1 for 5,10-methylenetetrahydrofolate (pH 7.2, 23°C); Mycolicibacterium smegmatis [Sah 2020]
- 63 mM-1 s-1 for 5,10-methylenetetrahydrofolate (pH 7.2, 23°C); Mycolicibacterium smegmatis [Sah 2020]

Specific activity:
- 248 µmol/min/mg (substrate 5,10-methylenetetrahydrofolate, pH 7.0, 30°C); Acetobacterium woodii [Bertsch 2015]
- 380 µmol/min/mg (pH 5.5, 37°C); Blautia producta [Wohlfarth 1990]
- 6.9 µmol/min/mg (pH 7.2, 30°C); Arabidopsis thaliana [Roje 1999]

Function:
- metabolism (the half-reactions proceed at rates sufficiently fast to account for overall turnover, the enzyme is kinetically competent to catalyze these oxidoreductions by a ping-pong Bi-Bi mechanism. Reoxidation of the reduced flavin by CH2-H4folate is substantially rate limiting in the physiological NADH-CH2-H4folate oxidoreductase reaction. In the NADH-menadione oxidoreductase reaction, the reduction of the flavin by NADH is rate limiting as is the reduction of flavin by CH3-H4folate in the CH3-H4folate-menadione oxidoreductase reaction); Escherichia coli [Trimmer 2001a]
- physiological function (enzyme is able to complement a Saccharomyces cerevisiae met12 met13 double disruptant); Zea mays, Arabidopsis thaliana [Roje 1999]
- physiological function (expression of MTHFR1 rescues an Escherichia coli MTHFR deletion mutant. The Mycolicibacterium smegmatis MTHFR1 mutant strain is partially auxotrophic for methionine and grows only poorly without methionine. The mutant strain is more sensitive to folate pathway inhibitors such as sulfachloropyridazine, 4-aminosalicylic acid, sulfamethoxazole, and trimethoprim); Mycolicibacterium smegmatis [Sah 2020]

Localisation:
- membrane (associated to membrane); Blautia producta [Wohlfarth 1990]

Variants:
- chromosomal copy of MET13 is replaced by an Arabidopsis thaliana MTHFR cDNA (AtMTHFR-1) or by a chimeric sequence (Chimera-1) comprising the yeast N-terminal domain and the AtMTHFR-1 C-terminal domain. Chimera-1 uses both NADH and NADPH and is insensitive to S-adenosyl-L-methionine. Engineered yeast expressing Chimera-1 accumulates 140fold more S-adenosyl-L-methionine and 7fold more methionine than does the wild-type and grows normally. Yeast expressing AtMTHFR-1 accumulates 8fold more S-adenosyl-L-methionine; Arabidopsis thaliana [Roje 2002]
- A177V (mutation mimicks human polymorphism A222V. Mutation does not affect kcat or the Km values but alters FAD binding); Escherichia coli [Guenther 1999]
- D120A midpoint potential of the mutant increases, the mutant exhibits a 1.2- to 1.5fold faster reduction rate than the wild-type enzyme. Catalytic efficiency (kcat/Km) in the 5-10-methylentetrahydrofolate oxidative half-reaction is significantly decreased; Escherichia coli [Trimmer 2005]
- D120K midpoint potential of the mutant increases, the mutant exhibits a 1.2- to 1.5fold faster reduction rate than the wild-type enzyme. Catalytic efficiency (kcat/Km) in the 5-10-methylentetrahydrofolate oxidative half-reaction is significantly decreased; Escherichia coli [Trimmer 2005]
- D120N (mutant is reduced by NADH 30% more rapidly than the wild-type enzyme); Escherichia coli [Trimmer 2001b]
- D120N midpoint potential of the mutant increases, the mutant exhibits a 1.2- to 1.5fold faster reduction rate than the wild-type enzyme. Catalytic efficiency (kcat/Km) in the 5-10-methylentetrahydrofolate oxidative half-reaction is significantly decreased; Escherichia coli [Trimmer 2005]
- D120S midpoint potential of the mutant increases, the mutant exhibits a 1.2- to 1.5fold faster reduction rate than the wild-type enzyme. Catalytic efficiency (kcat/Km) in the 5-10-methylentetrahydrofolate oxidative half-reaction is significantly decreased; Escherichia coli [Trimmer 2005]
- D120V midpoint potential of the mutant increases, the mutant exhibits a 1.2- to 1.5fold faster reduction rate than the wild-type enzyme. Catalytic efficiency (kcat/Km) in the 5-10-methylentetrahydrofolate oxidative half-reaction is significantly decreased; Escherichia coli [Trimmer 2005]
- E28Q (mutant is unable to catalyze the reduction of 5,10-methylentetrahydrofolate and is inactive in the physiological oxidoreductase reaction. The mutant is able to bind methyltetrahydrofolate, but reduction of the FAD cofactor is not observed); Escherichia coli [Trimmer 2001b]
- F223A (mutation impairs NADH and 5,10-methylentetrahydrofolate binding each 40fold yet slows catalysis of both half-reactions less than 2fold); Escherichia coli [Lee 2009]
- F223L (affinity for 5,10-methylentetrahydrofolate is unaffected by the mutation, the variant catalyzes the oxidative half-reaction 3fold faster than the wild-type enzyme); Escherichia coli [Lee 2009]
- Q183A (in the reductive half-reaction, NADH binding affinity and the rate of flavin reduction are not hindered by the mutation. Q183A exhibits a 6-10fold lower rate of folate reduction and binds methylentetrahydrofolate with 7-fold lower affinity); Escherichia coli [Zuo 2018]
- Q183E (in the reductive half-reaction, NADH binding affinity and the rate of flavin reduction are not hindered by the mutation and Gln183 plays a minor in the oxidative half-reaction. The mutant displays catalytic constants within 3fold of the wild-type enzyme); Escherichia coli [Zuo 2018]

Subunits:
- x * 66300, calculated from sequence and SDS-PAGE; Arabidopsis thaliana [Roje 1999]
- x * 66800, calculated from sequence; Arabidopsis thaliana [Roje 1999]
- heterotrimer (1 * 71000, i.e.subunit RnfC2, 1 * 32800, i.e. subunit MetF, 1 * 22700, i.e. subunit MetV, respectively); Acetobacterium woodii [Bertsch 2015]
- monomer (1 * 34400, SDS-PAGE); Mycolicibacterium smegmatis [Sah 2020]
- monomer (1 * 34800, SDS-PAGE); Mycolicibacterium smegmatis [Sah 2020]
- octamer (8 * 32000, SDS-PAGE); Blautia producta [Wohlfarth 1990]
- tetramer (4 * 33100, calculated from sequence); Escherichia coli [Sheppard 1999]

Molecular weight:
- 108000 Da (gel filtration, mutant A177V); Escherichia coli [Guenther 1999]
- 119000 Da (gel filtration); Escherichia coli [Sheppard 1999]
- 119000 Da (gel filtration, wild-type); Escherichia coli [Guenther 1999]
- 130000 Da (PAGE); Acetobacterium woodii [Bertsch 2015]
- 250000 Da (gel filtration); Blautia producta [Wohlfarth 1990]
- 39000 Da (gel filtration); Mycolicibacterium smegmatis [Sah 2020]
- 41000 Da (gel filtration); Mycolicibacterium smegmatis [Sah 2020]

Thermal stability:
- 53.8 °C (mutant A177V, melting temperature); Escherichia coli [Guenther 1999]
- 60.9 °C (wild-type, melting temperature); Escherichia coli [Guenther 1999]

Stability:
- unstable, loss of 50% of activity during 30 min on ice; Arabidopsis thaliana [Roje 1999]

Storage:
- -80°C, 50 mM phosphate buffer, pH 7.2, 10% glycerol, 0.3 mM EDTA, stable for up to one year; Escherichia coli [Sheppard 1999]

Crystal structure:
- modeling of the methyltetrahydrofolate product into the enzyme active site and shows 150fold decreased activity; Escherichia coli [Trimmer 2001b]
- molecular docking of genistein. Gensitein may interfere with the binding site of NADH; Escherichia coli [Grabowski 2015]
- structure provides a model for the catalytic domain shared by all MTHFRs. This domain is a beta8alpha8 barrel that binds FAD in a special fashion. Ala 177, corresponding to Ala 222 in human MTHFR, is near the bottom of the barrel and distant from the FAD. The mutation A177V does not affect Km or kcat but instead increases the propensity for bacterial MTHFR to lose its essential flavin cofactor; Escherichia coli [Guenther 1999]
- structures of ligand-free mutants F223L and F223L/E28Q in complex with 5,10-methylentetrahydrofolate, at 1.65 and 1.70 A resolution, respectively. The folate is bound in a catalytically competent conformation, and residue Leu223 undergoes a conformational change similar to that observed for Phe223 in the E28Q-5,10-methylentetrahydrofolate structure; Escherichia coli [Lee 2009]
- structures of the enzyme complexes of wild-type with NADH and mutant E28Q with methytetrahydrofolate. Residue Gln183 makes key hydrogen-bonding interactions with both NADH and folate in their respective halfreactions; Escherichia coli [Zuo 2018]

Cloning:
- expression in Escherichia coli; Escherichia coli, Mycolicibacterium smegmatis [Sheppard 1999, Sah 2020]

Purification:
- recombinant protein; Escherichia coli [Sheppard 1999]

Application:
- synthesis (improvement of the biosynthesis of 5-MTHF by Lactococcus lactis by systematic pathway engineering, including the overexpression of the key rate-limiting enzyme MTHFR, strengthening 5-MTHF biosynthesis and folate supply by coexpression of the drfA, metF, and folE genes, increasing NADPH supply by overexpression of G6PDH, and increasing the proportion of 5-MTHF in various folates by overexpressing 5-formyltetrahydrofolate cyclo-ligase. The 5-MTHF titer finally reaches 300 microg/l with key precursor addition); Lactococcus lactis subsp. lactis [Lu 2021]

Names used:
- metF; Escherichia coli, Acetobacterium woodii, Lactococcus lactis subsp. lactis [Sheppard 1999, Bertsch 2015, Lu 2021]
- MSMEG_6596; Mycolicibacterium smegmatis [Sah 2020]
- MSMEG_6649; Mycolicibacterium smegmatis [Sah 2020]
- MTHFR1; Arabidopsis thaliana [Roje 1999, Roje 2002]
- MTHFR2; Mycolicibacterium smegmatis, Arabidopsis thaliana [Sah 2020, Roje 1999]

References:
[Zuo 2018] Zuo, C.; Jolly, A.L.; Nikolova, A.P.; Satzer, D.I.; Cao, S.; Sanchez, J.S.; Ballou, D.P.; Trimmer, E.E. A role for glutamine 183 in the folate oxidative half-reaction of methylenetetrahydrofolate reductase from Escherichia coli (2018), Arch. Biochem. Biophys., 642, 63-74 .
[Grabowski 2015] Grabowski, M.; Banecki, B.; Kadzinski, L.; Jakobkiewicz-Banecka, J.; Kazmierkiewicz, R.; Gabig-Ciminska, M.; Wegrzyn, G.; Wegrzyn, A.; Banecka-Majkutewicz, Z. Genistein inhibits activities of methylenetetrahydrofolate reductase and lactate dehydrogenase, enzymes which use NADH as a substrate (2015), Biochem. Biophys. Res. Commun., 465, 363-367 .
[Trimmer 2001a] Trimmer, E.E.; Ballou, D.P.; Matthews, R.G. Methylenetetrahydrofolate reductase from Escherichia coli elucidation of the kinetic mechanism by steady-state and rapid-reaction studies (2001), Biochemistry, 40, 6205-6215 .
[Trimmer 2001b] Trimmer, E.E.; Ballou, D.P.; Ludwig, M.L.; Matthews, R.G. Folate activation and catalysis in methylenetetrahydrofolate reductase from Escherichia coli roles for aspartate 120 and glutamate 28 (2001), Biochemistry, 40, 6216-6226 .
[Trimmer 2005] Trimmer, E.E.; Ballou, D.P.; Galloway, L.J.; Scannell, S.A.; Brinker, D.R.; Casas, K.R. Aspartate 120 of Escherichia coli methylenetetrahydrofolate reductase evidence for major roles in folate binding and catalysis and a minor role in flavin reactivity (2005), Biochemistry, 44, 6809-6822 .
[Lee 2009] Lee, M.N.; Takawira, D.; Nikolova, A.P.; Ballou, D.P.; Furtado, V.C.; Phung, N.L.; Still, B.R.; Thorstad, M.K.; Tanner, J.J.; Trimmer, E.E. Functional role for the conformationally mobile phenylalanine 223 in the reaction of methylenetetrahydrofolate reductase from Escherichia coli (2009), Biochemistry, 48, 7673-7685 .
[Wohlfarth 1990] Wohlfarth, G.; Geerligs, G.; Diekert, G. Purification and properties of a NADH-dependent 5,10-methylenetetrahydrofolate reductase from Peptostreptococcus productus (1990), Eur. J. Biochem., 192, 411-417 .
[Sheppard 1999] Sheppard, C.A.; Trimmer, E.E.; Matthews, R.G. Purification and properties of NADH-dependent 5, 10-methylenetetrahydrofolate reductase (MetF) from Escherichia coli (1999), J. Bacteriol., 181, 718-725 .
[Bertsch 2015] Bertsch, J.; Oeppinger, C.; Hess, V.; Langer, J.; Mueller, V. Heterotrimeric NADH-oxidizing methylenetetrahydrofolate reductase from the acetogenic bacterium Acetobacterium woodii (2015), J. Bacteriol., 197, 1681-1689 .
[Sah 2020] Sah, S.; Lahry, K.; Talwar, C.; Singh, S.; Varshney, U. Monomeric NADH-oxidizing methylenetetrahydrofolate reductases from Mycobacterium smegmatis lack flavin coenzyme (2020), J. Bacteriol., 202, e00709 .
[Roje 1999] Roje, S.; Wang, H.; McNeil, S.D.; Raymond, R.K.; Appling, D.R.; Shachar-Hill, Y.; Bohnert, H.J.; Hanson, A.D. Isolation, characterization, and functional expression of cDNAs encoding NADH-dependent methylenetetrahydrofolate reductase from higher plants (1999), J. Biol. Chem., 274, 36089-36096 .
[Roje 2002] Roje, S.; Chan, S.Y.; Kaplan, F.; Raymond, R.K.; Horne, D.W.; Appling, D.R.; Hanson, A.D. Metabolic engineering in yeast demonstrates that S-adenosylmethionine controls flux through the methylenetetrahydrofolate reductase reaction in vivo (2002), J. Biol. Chem., 277, 4056-4061 .
[Lu 2021] Lu, C.; Liu, Y.; Li, J.; Liu, L.; Du, G. Engineering of biosynthesis pathway and NADPH supply for improved L-5-methyltetrahydrofolate production by Lactococcus lactis (2021), J. Microbiol. Biotechnol., 31, 154-162 .
[Guenther 1999] Guenther, B.; Sheppard, C.; Tran, P.; Rozen, R.; Matthews, R.; Ludwig, M. The structure and properties of methylenetetrahydrofolate reductase from Escherichia coli suggest how folate ameliorates human hyperhomocysteinemia (1999), Nat. Struct. Biol., 6, 359-365 .